MNXR145947: Phosphofructokinase

Reaction: D-tagatofuranose 1,6-bisphosphate (MNXM1103932) + H(+) (MNXM1) + ADP (MNXM40333) = ATP (MNXM3) + alpha-D-tagatopyranose 1-phosphate (MNXM731056)
Mass and charge balanced.
Compounds:
- D-tagatofuranose 1,6-bisphosphate (MNXM1103932; chebi:58694), C6H10O12P2, charge -4, SMILES O=P([O-])([O-])OC[C@H]1OC(O)(COP(=O)([O-])[O-])[C@@H](O)[C@H]1O
- H(+) (MNXM1; mnx:PROTON), H, charge 1, SMILES [H+]
- ADP (MNXM40333; chebi:456216), C10H12N5O10P2, charge -3, SMILES NC1=NC=NC2=C1N=CN2[C@@H]1O[C@H](COP(=O)([O-])OP(=O)([O-])[O-])[C@@H](O)[C@H]1O
- ATP (MNXM3; chebi:30616), C10H12N5O13P3, charge -4, SMILES NC1=NC=NC2=C1N=CN2[C@@H]1O[C@H](COP(=O)([O-])OP(=O)([O-])OP(=O)([O-])[O-])[C@@H](O)[C@H]1O
- alpha-D-tagatopyranose 1-phosphate (MNXM731056; chebi:184379), C6H11O9P, charge -2, SMILES O=P([O-])([O-])OC[C@]1(O)OC[C@@H](O)[C@H](O)[C@@H]1O
EC numbers: 2.7.1.11 (6-phosphofructokinase); 2.7.1.144 (tagatose-6-phosphate kinase); 2.7.1.234 (D-tagatose-1-phosphate kinase); 2.7.1.56 (1-phosphofructokinase)

The same reaction in each source database:
- BiGG PFK_2 (Phosphofructokinase): ADP C10H12N5O10P2 + H+ + D-Tagatose 1,6-biphosphate = ATP C10H12N5O13P3 + D-Tagatose 6-phosphate
- BiGG T6PK (Tagatose-6-phosphate kinase): ADP C10H12N5O10P2 + D-Tagatose 1,6-biphosphate = ATP C10H12N5O13P3 + D-Tagatose 6-phosphate
- KEGG R12940 (ATP:D-tagatopyranse-1-phosphate 6-phosphotransferase): ATP + D-Tagatopyranose 1-phosphate <=> ADP + D-Tagatose 1,6-bisphosphate
- MetaCyc RXN-22448: ATP + alpha-D-tagatopyranose 1-phosphate => D-tagatofuranose 1,6-bisphosphate + ADP + H+
- Rhea 69536: alpha-D-tagatopyranose 1-phosphate + ATP = D-tagatofuranose 1,6-bisphosphate + ADP + H(+)
